iHN637: Riboflavin Metabolism
Organism: Clostridium ljungdahlii DSM 13528
1 reaction and 1 gene.

- 2 5 Diamino 6 hydroxy 4 5 phosphoribosylamino pyrimidine + H2O + H+ -> 5-Amino-6-(5'-phosphoribosylamino)uracil + Ammonium in the cytosol. Diaminohydroxyphosphoribosylaminopyrimidine deaminase, encoded by CLJU_RS10840. MetaNetX MNXR97430.